inosine-5'-phosphate biosynthesis
Source: HumanCyc, through Pathway Commons. Organism: Homo sapiens.
These relations were computed from reaction records, so a cited paper may support only one of the underlying steps.

Relations between its molecules:
- ADSL catalyses a step that precedes the step catalysed by ATIC [PMID 1302001, 2004782, 8366112, 8567683, 9378707, 10958654 and 5 more].
- PAICS catalyses a step that precedes the step catalysed by ADSL [PMID 1302001, 2004782, 2183217, 2253271, 8366112, 10958654 and 3 more].
- Each of 5-amino-1-(5-phosphonato-beta-D-ribosyl)imidazol-3-ium, carbon dioxide, L-aspartate(1-) is consumed under control of PAICS [PMID 2183217, 2253271, 17224163, 18388293].
- SAICAR(4-) is consumed under control of ADSL [PMID 1302001, 2004782, 8366112, 10958654, 18388293, 22812634].
- Each of 5-formamido-1-(5-phospho-D-ribosyl)imidazole-4-carboxamide(2-), 5-amino-1-(5-phospho-D-ribosyl)imidazole-4-carboxamide(2-) is consumed under control of ATIC [PMID 8567683, 9378707, 11096114, 11948179, 14966129, 18388293].
- 5-amino-1-(5-phosphonato-D-ribosyl)imidazole-4-carboxylate is consumed under control of PAICS [PMID 2253271].
- Each of 5-amino-1-(5-phosphonato-beta-D-ribosyl)imidazol-3-ium, carbon dioxide is used to produce 5-amino-1-(5-phosphonato-D-ribosyl)imidazole-4-carboxylate.
- L-aspartate(1-) is used to produce SAICAR(4-) [PMID 2183217, 17224163, 18388293].
- SAICAR(4-) is used to produce 5-amino-1-(5-phospho-D-ribosyl)imidazole-4-carboxamide(2-), fumarate(2-) [PMID 1302001, 2004782, 8366112, 10958654, 18388293].
- 5-formamido-1-(5-phospho-D-ribosyl)imidazole-4-carboxamide(2-) is used to produce IMP(2-) [PMID 8567683, 9378707, 11096114, 11948179, 14966129, 18388293].
- 5-amino-1-(5-phospho-D-ribosyl)imidazole-4-carboxamide(2-) is used to produce tetrahydrofolyl-poly(glutamic acid) macromolecule; 5-formamido-1-(5-phospho-D-ribosyl)imidazole-4-carboxamide(2-) [PMID 8567683, 9378707, 11096114, 11948179, 14966129, 18388293].
- 5-amino-1-(5-phosphonato-D-ribosyl)imidazole-4-carboxylate is used to produce SAICAR(4-).
- ADSL controls production of fumarate(2-) [PMID 1302001, 2004782, 8366112, 10958654, 16973378, 18388293 and 1 more]; 5-amino-1-(5-phospho-D-ribosyl)imidazole-4-carboxamide(2-) [PMID 1302001, 2004782, 8366112, 10958654, 18388293, 22812634].
- ATIC controls production of tetrahydrofolyl-poly(glutamic acid) macromolecule [PMID 9378707]; 5-formamido-1-(5-phospho-D-ribosyl)imidazole-4-carboxamide(2-), IMP(2-) [PMID 8567683, 9378707, 11096114, 11948179, 14966129, 18388293].
- PAICS controls production of SAICAR(4-) [PMID 2183217, 2253271, 17224163, 18388293]; 5-amino-1-(5-phosphonato-D-ribosyl)imidazole-4-carboxylate [PMID 2253271].
- 5-amino-1-(5-phosphonato-beta-D-ribosyl)imidazol-3-ium reacts with carbon dioxide [PMID 2183217, 17224163, 18388293].
- L-aspartate(1-) reacts with 5-amino-1-(5-phosphonato-D-ribosyl)imidazole-4-carboxylate.

Genes (3): ADSL, ATIC, PAICS
Small molecules (10): 5-amino-1-(5-phospho-D-ribosyl)imidazole-4-carboxamide(2-); 5-amino-1-(5-phosphonato-D-ribosyl)imidazole-4-carboxylate; 5-amino-1-(5-phosphonato-beta-D-ribosyl)imidazol-3-ium; 5-formamido-1-(5-phospho-D-ribosyl)imidazole-4-carboxamide(2-); IMP(2-); L-aspartate(1-); SAICAR(4-); carbon dioxide; fumarate(2-); tetrahydrofolyl-poly(glutamic acid) macromolecule